# Choline Metabolism (SMP0002393, PW002494)

Organism: Saccharomyces cerevisiae
Category: Metabolite Pathway / Metabolic

## Summary
The metabolism of choline containing lipids begins with glycerone phosphate either reacting with glycerol-3-phosphate dehydrogenase resulting in the release of glycerol-3-phosphate or it can react with glycerol-3-phosphate O-acyltransferase / dihydroxyacetone phosphate acyltransferase resulting in the release of a 1-acylglycerone 3-phosphate. Glycerol-3-phosphate reacts with glycerol-3-phosphate O-acyltransferase resulting in the release of an acyl glycerol phosphate. 1-acylglycerone 3-phosphate 1-acyl dihydroxyacetone phosphate reductase resulting in the release of a acyl glycerol phosphate. The latter compound then reacts with a oleoyl-CoA: lysophosphatidate acyltransferase resulting in the release of a phosphatidic acid. The latter compound reacts with Phosphatidic acid phosphohydrolase 1 resulting in the release of diacyl glycerol. This compound can be metabolized through a CTP-dependent diacylglycerol kinase 1 resulting in the release of a phosphatidic acid. Phosphatidylcholine is degraded by a phospholipase resulting in the release of choline and phosphatidic acid. Phosphatidylcholine can react with lysophospholipase resulting in the release of two fatty acids and a glycerophosphocholine. The latter compound reacts with a glycerophosphodiester phosphodiesterase resulting in the release of glycerol 3-phosphate and choline. Choline is phosphorylated through a choline kinase resulting in the release of phosphorycholine which can react with choline-phosphate cytidyltransferase resulting in the release of citicoline. The latter compound reacts with a diacylglycerol through a diacylglycerol cholinephosphotransferase resulting in the release of a phosphatidylcholine.

## Proteins
Glycerol-3-phosphate O-acyltransferase 2 (GPT2, P36148); Glycerol-3-phosphate O-acyltransferase 1 (SCT1, P32784); acyl-CoA:lyso-phospholipid acyltransferase (ALE1, Q08548); NADPH-dependent 1-acyldihydroxyacetone phosphate reductase (AYR1, P40471); Probable 1-acyl-sn-glycerol-3-phosphate acyltransferase (SLC1, P33333); Lipase 4 (TGL4, P36165); Lysophosphatidic acid:oleoyl-CoA acyltransferase 1 (LOA1, Q06508); Lipase 5 (TGL5, Q12043); Glycerophosphodiester phosphodiesterase GDE1 (GDE1, Q02979); glycerol-3-phosphate O-acyltransferase / dihydroxyacetone phosphate acyltransferase (GPT2, P36148); glycerol-3-phosphate dehydrogenase GPD2 (GPD2, P41911); CTP-dependent diacylglycerol kinase 1 (DGK1, Q12382); Phosphatidic acid phosphohydrolase 1 (PAH1, P32567); diacylglycerol cholinephosphotransferase (CPT1, P17898); glycerol-3-phosphate dehydrogenase (GPD1, Q00055); Lysophospholipase NTE1 (NTE1, Q04958); Phospholipase D1 (SPO14, P36126); Choline kinase (CKI1, P20485); Choline-phosphate cytidylyltransferase (PCT1, P13259)

## Metabolites
(2E)-Hexadecenoyl-CoA; 1-palmitoylglycerone 3-phosphate; Adenosine diphosphate; Adenosine triphosphate; CDP; CDP-Choline; Choline; Coenzyme A; Cytidine monophosphate; Cytidine triphosphate; DG(16:0/16:0/0:0); Glycerol 3-phosphate; Glycerone phosphate; Glycerophosphocholine; Hydrogen Ion; LPA(16:0/0:0); NAD; NADH; NADP; NADPH; PA(16:0/16:0); PC(16:0/16:0); Palmitic acid; Palmityl-CoA; Phosphate; Phosphorylcholine; Pyrophosphate; Water

## Reactions and transport
1. Hydrogen Ion + NADH + Glycerone phosphate => NAD + Glycerol 3-phosphate; catalysed by glycerol-3-phosphate dehydrogenase (GPD2, GPD1); EC 1.1.1.8; in Endoplasmic Reticulum
2. (2E)-Hexadecenoyl-CoA + Glycerol 3-phosphate => Coenzyme A + 1-palmitoylglycerone 3-phosphate; catalysed by NADPH-dependent 1-acyldihydroxyacetone phosphate reductase (AYR1)
3. Hydrogen Ion + 1-palmitoylglycerone 3-phosphate + NADPH => NADP + LPA(16:0/0:0); catalysed by NADPH-dependent 1-acyldihydroxyacetone phosphate reductase (AYR1)
4. Palmityl-CoA + Glycerone phosphate <=> 1-palmitoylglycerone 3-phosphate + Coenzyme A; catalysed by glycerol-3-phosphate O-acyltransferase / dihydroxyacetone phosphate acyltransferase (GPT2), Glycerol-3-phosphate O-acyltransferase (GPT2, SCT1); EC 2.3.1.15,2.3.1.42; in Endoplasmic Reticulum
5. Palmitic acid + LPA(16:0/0:0) => Coenzyme A + PA(16:0/16:0); catalysed by oleoyl-CoA: lysophosphatidate acyltransferase (LOA1, ALE1, TGL4, SLC1, TGL5)
6. Water + PA(16:0/16:0) => DG(16:0/16:0/0:0) + Phosphate; catalysed by Phosphatidic acid phosphohydrolase 1 (PAH1); EC 3.1.3.4
7. DG(16:0/16:0/0:0) + Cytidine triphosphate => PA(16:0/16:0) + Hydrogen Ion + CDP; catalysed by CTP-dependent diacylglycerol kinase 1 (DGK1); EC 2.7.1.174; in Endoplasmic Reticulum
8. CDP-Choline + DG(16:0/16:0/0:0) => Cytidine monophosphate + PC(16:0/16:0) + Hydrogen Ion; catalysed by diacylglycerol cholinephosphotransferase (CPT1)
9. Water + PC(16:0/16:0) => Choline + PA(16:0/16:0) + Hydrogen Ion; catalysed by Phospholipase D1 (SPO14); EC 3.1.4.4; in Endoplasmic Reticulum
10. Adenosine triphosphate + Choline => Adenosine diphosphate + Hydrogen Ion + Phosphorylcholine; catalysed by Choline kinase (CKI1); EC 2.7.1.32; in Cytosol
11. Hydrogen Ion + Cytidine triphosphate + Phosphorylcholine => CDP-Choline + Pyrophosphate; catalysed by Choline-phosphate cytidylyltransferase (PCT1); EC 2.7.7.15; in Cytosol
12. 2 Water + PC(16:0/16:0) => Glycerophosphocholine + Hydrogen Ion + 2 Palmitic acid; catalysed by Lysophospholipase NTE1 (NTE1); EC 3.1.1.5; in Endoplasmic Reticulum
13. Glycerophosphocholine + Water => Choline + Hydrogen Ion + Glycerol 3-phosphate; catalysed by Glycerophosphodiester phosphodiesterase GDE1 (GDE1); EC 3.1.4.46; in Cytosol

## References
PMID 11115895, PMID 16246068, PMID 16807089, PMID 17010666, PMID 24329598, PMID 1847919, PMID 7961831, PMID 11078727, PMID 9642212, PMID 7476212, PMID 9171333, PMID 8789261, PMID 7934860, PMID 8196651, PMID 7961476, PMID 7608137, PMID 11544256, PMID 1332308